Alternate Carbon and Nitrogen source, Dipeptide Metabolism in Pseudomonas putida KT2440
Subsystem of iJN1463, a genome-scale metabolic model of Pseudomonas putida KT2440. It holds 24 reactions and 7 genes.

1. 1 Pyrroline 2 carboxylate cyclation (1P2CBXLCYCL)
   5-Amino-2-oxopentanoate ⇌ 1-Pyrroline-2-carboxylate + H2O + H+  (cytosol)
   Genes: PP_s0001

2. Aminopeptidase  Ala His (AMPTASEAH)
   L alaninylhistidine + H2O → L-Alanine + L-Histidine  (cytosol)
   Genes: pepA or pepN

3. B alanine pyruvate aminotransferase (APATr), EC 2.6.1.18
   Beta-Alanine + Pyruvate ⇌ L-Alanine + Malonate semialdehyde  (cytosol)
   Genes: PP_0596
   Rhea 14078, 14077; KEGG R00907; MetaNetX MNXR95865

4. Methylmalonate-semialdehyde dehydrogenase (malonic semialdehyde) (MMSAD3), EC 1.2.1.18, 1.2.1.27
   CoA + Malonate semialdehyde + NAD+ → Acetyl-CoA + CO2 + NADH  (cytosol)
   Genes: mmsA-I
   Rhea 22994, 22993; KEGG R00705; MetaNetX MNXR101665

5. Aminopeptidase  Ala Leu (AMPTASEAL)
   L alaninylleucine + H2O → L-Alanine + L-Leucine  (cytosol)
   Genes: pepA or pepN

6. Aminopeptidase  Ala Thr (AMPTASEAT)
   L alaninylthreonine + H2O → L-Alanine + L-Threonine  (cytosol)
   Genes: pepA or pepN

7. Aminopeptidase  Ala Trp (AMPTASEATRP)
   L alaninyltryptophan + H2O → L-Alanine + L-Tryptophan  (cytosol)
   Genes: pepA or pepN

8. Alanyl aminopeptidase (cys-gly) (AMPTASECG), EC 3.4.11.2, 3.4.13.18, 3.4.11.23, 3.4.11.1, 3.4.13.-
   Cys Gly + H2O → L-Cysteine + Glycine  (cytosol)
   Genes: pepN or pepA
   Rhea 28786, 28785; KEGG R00899; MetaNetX MNXR95828

9. Hydrolysis of glycylycine for uptake (GLYGLYCNc)
   Glycylglycine + H2O → 2 Glycine  (cytosol)
   Genes: pepA or pepN
   MetaNetX MNXR100345

10. Aminopeptidase  Gly Gln (AMPTASEGGLN)
   L glycinylglutamine + H2O → L-Glutamine + Glycine  (cytosol)
   Genes: pepA or pepN

11. Aminopeptidase  Gly Glu (AMPTASEGGLU)
   L glycinylglutamate + H2O → L-Glutamate + Glycine  (cytosol)
   Genes: pepA or pepN

12. Aminopeptidase  Gly Met (AMPTASEGM)
   L Glycinylmethionine + H2O → Glycine + L-Methionine  (cytosol)
   Genes: pepA or pepN

13. Hydrolysis of glycylphenylalanine (GLYPHEHYc), EC 3.4.11.2
   Glycylphenylalanine + H2O → Glycine + L-Phenylalanine  (cytosol)
   Genes: pepN or pepA
   MetaNetX MNXR143145

14. Aminopeptidase  Gly Ser (AMPTASEGS)
   L glycinylserine + H2O → Glycine + L-Serine  (cytosol)
   Genes: pepA or pepN

15. Aminopeptidase  His Gly (AMPTASEHG)
   H2O + L histidinylglycine → Glycine + L-Histidine  (cytosol)
   Genes: pepA or pepN

16. Aminopeptidase  His His (AMPTASEHH)
   H2O + L histidinylhistidine → 2 L-Histidine  (cytosol)
   Genes: pepA or pepN

17. Hydrolysis of Leucylleucine in the small intestine for cellular uptake (LEULEULAPc), EC 3.4.13
   H2O + Leucylleucine → 2 L-Leucine  (cytosol)
   Genes: pepA or pepN
   MetaNetX MNXR101050

18. Aminopeptidase (pro-gly) (AMPTASEPG)
   H2O + L-Prolinylglycine → Glycine + L-Proline  (cytosol)
   Genes: pepA or pepN
   Rhea 28802, 28799; MetaNetX MNXR95829

19. L-alanyl-gamma-L-glutamate peptidase (LALGP), EC 3.4.13.18
   L-alanine-L-glutamate + H2O → L-Alanine + L-Glutamate  (cytosol)
   Genes: pepA or pepN
   Rhea 29336, 29337; MetaNetX MNXR101011

20. Beta Alaninamide amidohydrolase (BALAMDAH)
   Beta Alaninamide + H2O → Beta-Alanine + Ammonium  (cytosol)
   Genes: ramA or PP_3844

21. Beta alanine L alanine dipeptidase (DALAALAD)
   Beta alanylL alanine + H2O → D-Alanine + L-Alanine  (cytosol)
   Genes: PP_3844

22. Beta alanine beta alanine dipeptidase (DALADALAD)
   Beta alanyl beta alanine + H2O → 2 D-Alanine  (cytosol)
   Genes: PP_3844

23. Beta alanine L glycine dipeptidase (DALAGLYD)
   Beta alanylL glycine + H2O → D-Alanine + Glycine  (cytosol)
   Genes: PP_3844

24. Beta alanine L leucine dipeptidase (DALALEUD)
   Beta alanylL leucine + H2O → D-Alanine + L-Leucine  (cytosol)
   Genes: PP_3844

Genes: PP_s0001, pepA, pepN, PP_0596, mmsA-I, ramA, PP_3844